MNXR151580: aromatic aldehyde:NADP+ oxidoreductase (ATP-forming)

Reaction: diphosphate + benzaldehyde + NADP(+) + AMP = ATP + NADPH + Aromatic acid
Not balanced or not checked.
Compounds:
- diphosphate (MNXM11; chebi:33019), HO7P2, charge -3, SMILES [H]OP(=O)([O-])OP(=O)([O-])[O-]
- benzaldehyde (MNXM371; chebi:17169), C7H6O, charge 0, SMILES O=CC1=CC=CC=C1
- NADP(+) (MNXM5; chebi:58349), C21H25N7O17P3, charge -3, SMILES NC(=O)C1=CC=C[N+]([C@@H]2O[C@H](COP(=O)([O-])OP(=O)([O-])OC[C@H]3O[C@@H](N4C=NC5=C4N=CN=C5N)[C@H](OP(=O)([O-])[O-])[C@@H]3O)[C@@H](O)[C@H]2O)=C1
- AMP (MNXM728294; chebi:456215), C10H12N5O7P, charge -2, SMILES NC1=NC=NC2=C1N=CN2[C@@H]1O[C@H](COP(=O)([O-])[O-])[C@@H](O)[C@H]1O
- ATP (MNXM3; chebi:30616), C10H12N5O13P3, charge -4, SMILES NC1=NC=NC2=C1N=CN2[C@@H]1O[C@H](COP(=O)([O-])OP(=O)([O-])OP(=O)([O-])[O-])[C@@H](O)[C@H]1O
- NADPH (MNXM738702; chebi:57783), C21H26N7O17P3, charge -4, SMILES NC(=O)C1=CN([C@@H]2O[C@H](COP(=O)([O-])OP(=O)([O-])OC[C@H]3O[C@@H](N4C=NC5=C4N=CN=C5N)[C@H](OP(=O)([O-])[O-])[C@@H]3O)[C@@H](O)[C@H]2O)C=CC1
- Aromatic acid (MNXM91133; seedM:cpd11694)
EC numbers: 1.2.1.30 (carboxylate reductase (NADP(+)))

The same reaction in each source database:
- ModelSEED rxn14326 (aromatic aldehyde:NADP+ oxidoreductase (ATP-forming); R01490): NADP + PPi + AMP + Aromatic aldehyde = ATP + NADPH + H+ + Aromatic acid
